Pathway figure: Metabolic targets of DNA viruses
Paper: Hijacking the Supplies: Metabolism as a Novel Facet of Virus-Host Interaction. Katharina A. Mayer, et al. Front Immunol. 2019;10:1533. PMC6617997, F1

Caption: Schematic overview of metabolic targets of DNA viruses. Different DNA viruses activate specific anabolic metabolic programs in host cells to ultimately support viral replication and virion maturation. Dashed arrows indicate a virus-mediated activation of the respective metabolic pathway or an activation of the transcription factor, respectively. HCMV, human cytomegalovirus; HSV-1, herpes simplex virus-1; KSHV, Kaposi's sarcoma-associated herpesvirus; VACV, vaccinia virus; GLUT, glucose transporter; ChREBP, carbohydrate-response element-binding protein; SREBP, sterol regulatory element-binding protein; α-KG, α-ketoglutarate; TCA, tricarboxylic acid cycle.
